Pathway figure: Methyl linolenate suppresses the growth and proliferation of Ehrlich ascites carcinoma (EAC) cells by inducing intrinsic mitochondrial apoptosis
Paper: Methyl linolenate suppresses the growth and proliferation of Ehrlich ascites carcinoma (EAC) cells by inducing intrinsic mitochondrial apoptosis. Azmin Akter, et al. EXCLI J. 2026;25(NA). PMC12901954, F8

Caption: Possible targeting apoptotic pathway induced by ML in EAC cells. Apoptosis can be executed via the intrinsic mitochondrial pathway. In this process, the majority of stimuli trigger apoptosis through the mitochondrial pathway, with mitochondrial outer membrane permeabilization (MOMP) being the critical event. Following MOMP, proteins from the mitochondrial intermembrane space, particularly cytochrome c, are released into the cytosol, where they initiate the activation of caspases. Cytochrome C is pivotal in the creation of the apoptosome, a complex that activates Caspase 9 and Caspase 3, while Smac alleviates the suppression of Caspases by neutralizing inhibitors of apoptosis (IAP) proteins. APAF (Apoptotic Protease Activating Factor), BAX (Bcl2 Associated X Protein), XIAP (X-linked Inhibitor of Apoptosis Protein), Smac (Second Mitochondria-derived Activator of Caspase), Bcl2 (B-cell Leukemias and Lymphomas)
